# Ranolazine (USAN/INN)
KEGG drug D05700
Also called: Ranexa (TN)

Properties
Formula: C24H33N3O4
Exact mass: 427.2471
Mol weight: 427.54

Efficacy
Vasodilator

Diseases
Chronic angina

Metabolism
Enzyme: CYP3A
Transporter: ABCB1

Interactions
CYP inhibition: CYP2D6

Class
Metabolizing enzyme substrate
DG01633  CYP3A/CYP3A4 substrate
Metabolizing enzyme inhibitor
DG01645  CYP2D6 inhibitor
Transporter substrate
DG01665  ABCB1 substrate

Products
RANOLAZINE (Graviti Pharmaceuticals Private Limited), RANOLAZINE (ANI Pharmaceuticals), RANOLAZINE (Actavis Pharma), RANOLAZINE (Ajanta Pharma Limited), RANOLAZINE (American Health Packaging), RANOLAZINE (Amneal Pharmaceuticals LLC), RANOLAZINE (Aphena Pharma Solutions - Tennessee), RANOLAZINE (Aphena Pharma Solutions - Tennessee), RANOLAZINE (Ascend Laboratories), RANOLAZINE (AvKARE), RANOLAZINE (Cadila Healthcare Limited), RANOLAZINE (Cipla USA), RANOLAZINE (Glenmark Pharmaceuticals), RANOLAZINE (Golden State Medical Supply), RANOLAZINE (Lifestar Pharma LLC), RANOLAZINE (Lupin Pharmaceuticals), RANOLAZINE (Micro Labs Limited), RANOLAZINE (Praxgen Pharmaceuticals LLC), RANOLAZINE (ScieGen Pharmaceuticals), RANOLAZINE (Sun Pharmaceutical Industries), RANOLAZINE (Viona Pharmaceuticals), RANOLAZINE (Westminster Pharmaceuticals)

Classification
Anatomical Therapeutic Chemical (ATC) classification > C CARDIOVASCULAR SYSTEM > C01 CARDIAC THERAPY > C01E OTHER CARDIAC PREPARATIONS > C01EB Other cardiac preparations > C01EB18 Ranolazine
USP drug classification > Cardiovascular Agents > Cardiovascular Agents, Other > Ranolazine
Drug groups > Metabolizing enzyme substrate > DG01633  CYP3A/CYP3A4 substrate > DG00247  Ranolazine
Drug groups > Metabolizing enzyme inhibitor > DG01645  CYP2D6 inhibitor > DG00247  Ranolazine
Drug groups > Transporter substrate > DG01665  ABCB1 substrate > DG00247  Ranolazine
New drug approvals in the USA [br08319.html] > New molecular entities and new therapeutic biological products
New drug approvals in Europe [br08329.html] > European public assessment reports (EPAR) authorised medicine
New drug approvals in the USA, Europe and Japan [br08328.html] > Approval dates by FDA, EMA and PMDA
Drug metabolizing enzymes and transporters [br08309.html] > Drug metabolizing enzymes
Drug metabolizing enzymes and transporters [br08309.html] > Drug transporters

Comment
Treatment of chronic angina
ATC code: C01EB18
Chemical structure group: DG00247
Product (DG00247): D05700<US>

Cross-references
CAS: 95635-55-5
PubChem: 47207361
LigandBox: D05700
NIKKAJI: J507.863F
